A KEGG ortholog group

Pathways
- Neuroactive ligand-receptor interaction (map04080)
- Relaxin signaling pathway (map04926)

Diseases
- Cryptorchidism (H02176)

Functional classification
- KEGG Orthology (KO) > Brite Hierarchies > Protein families: signaling and cellular processes > Cytokines and neuropeptides
- Cytokines and neuropeptides > Neuropeptides > GPCR binding

This ortholog is insulin-like 3.
KEGG ortholog K21999
Symbol: INSL3

Genes in model organisms
- Homo sapiens (human): INSL3
- Mus musculus (house mouse): Insl3
- Rattus norvegicus (rat): Insl3

References
- Burkhardt E et al. A human cDNA coding for the Leydig insulin-like peptide (Ley I-L). Hum Genet 94:91-4 (1994) PMID:8034302
